L-proline biosynthesis in Streptococcus pneumoniae serotype 19F (strain G54)

Class: Amino-acid biosynthesis

Sub-pathway: L-glutamate 5-semialdehyde from L-glutamate
Step 2 of 2: Gamma-glutamyl phosphate reductase, gene proA (SPG_0859), UniProt B5E435, EC 1.2.1.41
  L-glutamate 5-semialdehyde + phosphate + NADP(+) = L-glutamyl 5-phosphate + NADPH + H(+) [RHEA:19541]
  Location: Cytoplasm
  Evidence for the pathway: by sequence model
